Regulator: PRMT9 (protein arginine methyltransferase 9)
Species: Homo sapiens
Database: CollecTRI2
Regulator class: candidate transcription cofactor
Content: signed links from curated resources and from text mining of abstracts (ExTRI2); counts in brackets are statements of an increase or a decrease

Activated targets (1):
- KLK3 (kallikrein related peptidase 3): ExTRI2; PMID 25799006

Repressed targets (1):
- MAVS (mitochondrial antiviral signaling protein): ExTRI2 (0 up, 2 down); PMID 38177165, 36028484

Targets with no sign in the literature, given a positive sign by the database's default rules (1):
- SNAI1 (snail family transcriptional repressor 1): ExTRI2; PMID 29603830
